# UDP-N-acetylglucosamine--dolichyl-phosphate N-acetylglucosaminephosphotransferase (gene DPAGT1, UniProt Q5EA65, BMDBP00805)

Organism: Bos taurus
Type: enzyme
EC: 2.7.8.15
General function: Cell wall/membrane/envelope biogenesis
Specific function: Catalyzes the initial step of dolichol-linked oligosaccharide biosynthesis in N-linked protein glycosylation pathway: transfers GlcNAc-1-P from UDP-GlcNAc onto the carrier lipid dolichyl phosphate (P-dolichol), yielding GlcNAc-P-P-dolichol.

## Associated metabolites
Uridine diphosphate-N-acetylglucosamine; N-Acetyl-D-glucosaminyldiphosphodolichol; Dolichol-20

## Pathways
Protein glycosylation; Protein modification